Curated chemical-gene interactions, Comparative Toxicogenomics Database
Organism: Rattus norvegicus

The compound analog results in decreased activity of protein:
- Cyp17a1 (PMID 25993309)

Compound: 1,3,4-oxadiazole (MeSH C583463)
